# NFKB1-STAT3 complex

Organism: Homo sapiens
Source: CORUM
Cell line: Mesangial cells
Purification: coimmunoprecipitation
Reference: PMID 12057007

Subunits (2):
- NFKB1 (nuclear factor kappa B subunit 1): Nuclear factor NF-kappa-B p105 subunit
- STAT3 (signal transducer and activator of transcription 3): Signal transducer and activator of transcription 3

Functions: DNA-binding transcription activator activity, RNA polymerase II-specific
